PTGDS, prostaglandin D2 synthase 21kDa (brain) (Homo sapiens)
============================================================

Lipid-related gene in the LIPID MAPS Proteome Database (LMP001188). Gene ID 5730. UniProt P41222.

Synonyms: L-PGDS; LPGDS; PDS; PGD2; PGDS; PGDS2
Alternate names: prostaglandin-H2 D-isomerase; cerebrin-28; PGD2 synthase; beta-trace protein; prostaglandin D synthase; prostaglandin-D2 synthase; glutathione-independent PGD synthase; glutathione-independent PGD synthetase; lipocalin-type prostaglandin D synthase; lipocalin-type prostaglandin-D synthase
Map Location: 9q34.2-q34.3
EC Number: 5.3.99.2
Summary: The protein encoded by this gene is a glutathione-independent prostaglandin D synthase that catalyzes the conversion of prostaglandin H2 (PGH2) to postaglandin D2 (PGD2). PGD2 functions as a neuromodulator as well as a trophic factor in the central nervous system. PGD2 is also involved in smooth muscle contraction/relaxation and is a potent inhibitor of platelet aggregation. This gene is preferentially expressed in brain. Studies with transgenic mice overexpressing this gene suggest that this gene may be also involved in the regulation of non-rapid eye movement sleep. [provided by RefSeq, Jul 2008]
Catalytic Activity: (5Z,13E,15S)-9-alpha,11-alpha-epidioxy-15- hydroxyprosta-5,13-dienoate = (5Z,13E,15S)-9-alpha,15-dihydroxy- 11-oxoprosta-5,13-dienoate.
Function: Catalyzes the conversion of PGH2 to PGD2, a prostaglandin involved in smooth muscle contraction/relaxation and a potent inhibitor of platelet aggregation. Involved in a variety of CNS functions, such as sedation, NREM sleep and PGE2-induced allodynia, and may have an anti-apoptotic role in oligodendrocytes. Binds small non-substrate lipophilic molecules, including biliverdin, bilirubin, retinal, retinoic acid and thyroid hormone, and may act as a scavenger for harmful hydrophopic molecules and as a secretory retinoid and thyroid hormone transporter. Possibly involved in development and maintenance of the blood-brain, blood-retina, blood-aqueous humor and blood-testis barrier. It is likely to play important roles in both maturation and maintenance of the central nervous system and male reproductive system. {ECO
Induction: By IL1B/interleukin-1 beta and thyroid hormone. Probably induced by dexamethasone, dihydrotestosterone (DHT), progesterone, retinoic acid and retinal. Repressed by the Notch- Hes signaling pathway.
Ptm: N- and O-glycosylated. Both N-glycosylation recognition sites are almost quantitatively occupied by N-glycans of the biantennary complex type, with a considerable proportion of structures bearing a bisecting GlcNAc. N-glycan at Asn-78: dHex1Hex5HexNAc4. Agalacto structure as well as sialylated and nonsialylated oligosaccharides bearing alpha2-3- and/or alpha2-6-linked NeuNAc are present. {ECO
Similarity: Belongs to the calycin superfamily. Lipocalin family.
Subcellular Location: Rough endoplasmic reticulum . Nucleus membrane . Golgi apparatus . Cytoplasm, perinuclear region . Secreted . Note=Detected on rough endoplasmic reticulum of arachnoid and menigioma cells. Localized to the nuclear envelope, Golgi apparatus, secretory vesicles and spherical cytoplasmic structures in arachnoid trabecular cells, and to circular cytoplasmic structures in meningeal macrophages and perivascular microglial cells. In oligodendrocytes, localized to the rough endoplasmic reticulum and nuclear envelope. In retinal pigment epithelial cells, localized to distinct cytoplasmic domains including the perinuclear region. Also secreted.
Subunit: Monomer. {ECO
Tissue Specificity: Abundant in the brain and CNS, where it is expressed in tissues of the blood-brain barrier and secreted into the cerebro-spinal fluid. Abundantly expressed in the heart. In the male reproductive system, it is expressed in the testis, epididymis and prostate, and is secreted into the seminal fluid. Expressed in the eye and secreted into the aqueous humor. Lower levels detected in various tissue fluids such as serum, normal urine, ascitic fluid and tear fluid. Also found in a number of other organs including ovary, fimbriae of the fallopian tubes, kidney, leukocytes. {ECO
KEGG pathways: Arachidonic acid metabolism
Reactome pathways: Synthesis of Prostaglandins (PG) and Thromboxanes (TX)
GO function: fatty acid binding (IDA); prostaglandin-D synthase activity (IDA); retinoid binding (ISS); transporter activity (ISS)
GO process: arachidonic acid metabolic process (TAS); cyclooxygenase pathway (TAS); prostaglandin biosynthetic process (IDA); regulation of circadian sleep/wake cycle, sleep (ISS); response to glucocorticoid (IEA); small molecule metabolic process (TAS); transport (ISS)
GO component: Golgi apparatus (ISS); endoplasmic reticulum membrane (TAS); extracellular region (IDA); extracellular space (IDA); extracellular vesicular exosome (IDA); nucleus (IEA); rough endoplasmic reticulum (IDA)
Domains: Calycin; Calycin-like; Lipocalin; Lipocalin family conserved site; Lipocalin/cytosolic fatty-acid binding domain; Prostaglandin D synthase